Glycogen biosynthesis in Shigella flexneri

Class: Glycan biosynthesis

Member: Glycogen synthase, gene glgA (SF3452), UniProt Q83PV4, EC 2.4.1.21
  [(1->4)-alpha-D-glucosyl](n) + ADP-alpha-D-glucose = [(1->4)-alpha-D-glucosyl](n+1) + ADP + H(+) [RHEA:18189]
  Evidence for the pathway: by sequence model
Member: 1,4-alpha-glucan branching enzyme GlgB, gene glgB (SF3455), UniProt Q83PV3, EC 2.4.1.18
  Transfers a segment of a (1->4)-alpha-D-glucan chain to a primary hydroxy group in a similar glucan chain.
  Function: Catalyzes the formation of the alpha-1,6-glucosidic linkages in glycogen by scission of a 1,4-alpha-linked oligosaccharide from growing alpha-1,4-glucan chains and the subsequent attachment of the oligosaccharide to the alpha-1,6 position.
  Evidence for the pathway: by sequence model
Member: Glucose-1-phosphate adenylyltransferase, gene glgC (SF3453), UniProt P0A6V4, EC 2.7.7.27
  alpha-D-glucose 1-phosphate + ATP + H(+) = ADP-alpha-D-glucose + diphosphate [RHEA:12120]
  Regulation: Allosterically activated by fructose-1,6-bisphosphate (F16BP) and inhibited by AMP.
  Function: Involved in the biosynthesis of ADP-glucose, a building block required for the elongation reactions to produce glycogen. Catalyzes the reaction between ATP and alpha-D-glucose 1-phosphate (G1P) to produce pyrophosphate and ADP-Glc.
  Evidence for the pathway: by sequence model
